MNXR97751: L-dopachrome isomerase 1

Reaction: 2 H(+) (MNXM1) + 2 L-dopachrome (MNXM726109) + 2 H2O (WATER) = 2 leucodopachrome (MNXM2390) + O2 (MNXM735438)
Mass and charge balanced.
Compounds:
- H(+) (MNXM1; mnx:PROTON), H, charge 1, SMILES [H+]
- L-dopachrome (MNXM726109; chebi:57509), C9H6NO4, charge -1, SMILES O=C1C=C2C[C@@H](C(=O)[O-])NC2=CC1=O
- H2O (WATER; mnx:WATER), H2O, charge 0, SMILES [H]O[H]
- leucodopachrome (MNXM2390; chebi:231766), C9H9NO4, charge 0, SMILES O=C([O-])[C@@H]1CC2=C(C=C(O)C(O)=C2)[NH2+]1
- O2 (MNXM735438; chebi:15379), O2, charge 0, SMILES O=O

The same reaction in each source database:
- BiGG DOPACHRMISO (L-dopachrome isomerase 1): 2 H2O H2O + 2 L-Dopachrome = O2 O2 + 2 2-Carboxy-2,3-dihydro-5,6-dihydroxyindole
- VMH DOPACHRMISO: O2 + 2 2-Carboxy-2,3-dihydro-5,6-dihydroxyindole => 2 Water + 2 L-dopachromate
